Organism: Hevea brasiliensis (Para rubber tree) (Siphonia brasiliensis)

Member: Probable pyridoxal 5'-phosphate synthase subunit PDX1, gene PDX1, UniProt Q39963, EC 4.3.3.6
  aldehydo-D-ribose 5-phosphate + D-glyceraldehyde 3-phosphate + L-glutamine = pyridoxal 5'-phosphate + L-glutamate + phosphate + 3 H2O + H(+) [RHEA:31507]

Pathway: pyridoxal 5'-phosphate biosynthesis (cofactor biosynthesis) in Hevea brasiliensis (Para rubber tree) (Siphonia brasiliensis).
